Pathway figure: Example pathway created by PathoLogic for the Caulobacter cresentus PGDB, CauloCyc The enzymes for the quinolinate synthetase, nicotinate-nucleotide pyrophosphorylase, and NAD(+) synthetase reactions are known
Paper: A Bayesian method for identifying missing enzymes in predicted metabolic pathway databases. Michelle L Green, et al. BMC Bioinformatics. 2004;5:76-76. PMC446185, F1

Caption: Example pathway created by PathoLogic for the Caulobacter cresentus PGDB, CauloCyc The enzymes for the quinolinate synthetase, nicotinate-nucleotide pyrophosphorylase, and NAD(+) synthetase reactions are known. The enzymes for the 1.4.3.-, nicotinate-nucleotide adenylyltransferase, and NAD(+) synthase (glutamine-hydrolyzing) reactions are missing.
